AARS: innate immunity interactions
Curated in InnateDB. Organism: Homo sapiens.

- Ubiquitination reaction involving AARS and UBB (ubiquitination reaction). ubiquitinase assay, T cell, T-lymphocyte cell line, PMID 24816145